Type: protein
Organism: Homo sapiens

Curated causal relations that act on it:
- [this protein] ([this protein]) acts, with unknown effect, on [this protein] by phosphorylation at Thr485 (LDIEQFStVKGVELE), Ser484 (VLDIEQFsTVKGVEL).
  Evidence (PMID 10334944; Chlorocebus aethiops, COS-7 cell): [this protein] Is Autophosphorylated in COS-7 Cells. [this protein], like GRK5, is autophosphorylated on Ser484 and Thr485. Whether the autophosphorylation of [this protein] modulates its activity remains however to be established.

Regulated entity: GRK6
Identifier: P43250
Protein name: G protein-coupled receptor kinase 6